Hcrtr1 (MGI:MGI:2385650)
Organism: Mus musculus
Type: Gene Ontology causal activity model

Annotated activities:
- Hcrtr1 acts causally upstream of or within positive regulation of ERK1 and ERK2 cascade [PMID 22028875]
- Hcrtr1 has protein binding; input Dynlt3 [PMID 22028875]
- Hcrtr1 has protein binding; input Dynlt1 [PMID 22028875]